Organism: Homo sapiens
Source: MitoCarta3.0 (Rath et al. 2021, PMID:33174596)

Members (3):
- QDPR (quinoid dihydropteridine reductase): (matrix)
- PCBD2 (pterin-4 alpha-carbinolamine dehydratase 2)
- SPR (sepiapterin reductase)

Mitochondrial pathway: Tetrahydrobiopterin synthesis
Parent terms: is a Metals and cofactors
